Reactions and enzymes of one metabolic pathway
1. UDP-alpha-D-glucose + [(1->3)-beta-D-glucosyl]n = UDP + [(1->3)-beta-D-glucosyl]n+1
   enzyme: 1,3-beta-glucan synthase (EC 2.4.1.34) [Saccharomyces cerevisiae S288C FKS1, GSC2, FKS3; Arabidopsis thaliana CALS1, CALS2, CALS3, CALS4, CALS5, CALS6, CALS7, CALS8, CALS9, CALS10, CALS11, CALS12]
   note: natural substrates, polymer
   ids: KEGG R03118,R06020; MetaCyc 13-BETA-GLUCAN-SYNTHASE-RXN; BRENDA BR44215
Gene names in square brackets are Swiss-Prot proteins with that EC number.

Pathway: 1,3-beta-D-glucan biosynthesis (MetaCyc pathway; reactions matched in BKMS-react)